Phylloquinone biosynthesis in Phaeodactylum tricornutum CCAP 1055/1
Subsystem of iLB1027_lipid, a genome-scale metabolic model of Phaeodactylum tricornutum CCAP 1055/1. It holds 2 reactions and 2 genes.

1. 1,4-dihydroxy-2-naphthoate phytyltransferase
   1,4-Dihydroxy-2-naphthoate + NADP+ + Phytyl diphosphate → CO2 + Demethylphylloquinone + NADPH + Diphosphate  (chloroplast)
   Genes: PHATRDRAFT_44670

2. S-adenosylmethione:2-demthylphylloquinone methyltransferase
   S-Adenosyl-L-methionine + Demethylphylloquinone → S-Adenosyl-L-homocysteine + H+ + Phylloquinone  (chloroplast)
   Genes: PHATRDRAFT_20833

Genes: PHATRDRAFT_44670, PHATRDRAFT_20833